A compound

## Properties
Formula: C20H12O
Exact mass: 268.0888
Mol weight: 268.31

## Reactions
Benzo[a]pyrene + NADPH + Oxygen + H+ <=> this compound + NADP+ + H2O (R07080, EC 1.14.14.1, 1.14.14.-)
this compound + H2O <=> Benzo[a]pyrene-7,8-dihydrodiol (R07082, EC 3.3.2.9)

## Pathways
Metabolism of xenobiotics by cytochrome P450 (map00980)
Chemical carcinogenesis - DNA adducts (map05204)
Chemical carcinogenesis - reactive oxygen species (map05208)

This compound is Benzo[a]pyrene-7,8-oxide.
KEGG compound C14850
Also called: Benzo[a]pyrene-7,8-epoxide

## Cross-references
CAS: 36504-65-1
PubChem: 17395848
NIKKAJI: J31.838H
